MNXR162500: reaction in the MetaNetX namespace

Reaction: FADH2 (MNXM1105762) + 2 H(+) (MNXM1) + 2,6-dimethyl-trans-2-heptenoyl-CoA (MNXM744495) = FAD (MNXM1364149) + (2S,6)-dimethylheptanoyl-CoA (MNXM163033)
Mass and charge balanced.
Compounds:
- FADH2 (MNXM1105762; chebi:58307), C27H33N9O15P2, charge -2, SMILES CC1=CC2=C(C=C1C)N(C[C@H](O)[C@H](O)[C@H](O)COP(=O)([O-])OP(=O)([O-])OC[C@H]1O[C@@H](N3C=NC4=C3N=CN=C4N)[C@H](O)[C@@H]1O)C1=C(N2)C(=O)NC(=O)N1
- H(+) (MNXM1; mnx:PROTON), H, charge 1, SMILES [H+]
- 2,6-dimethyl-trans-2-heptenoyl-CoA (MNXM744495; vmhM:CE4799), C30H46N7O17P3S, charge -4, SMILES C/C(=C\CCC(C)C)C(=O)SCCN=C([O-])CCN=C([O-])[C@@H](O)C(C)(C)COP(=O)(O)OP(=O)(O)OC[C@@H]1O[C@H](N2C=NC3=C(N)N=CN=C32)[C@@H](O)[C@H]1OP(=O)([O-])[O-]
- FAD (MNXM1364149; chebi:57692), C27H33N9O15P2, charge 0, SMILES CC1=CC2=C(C=C1C)N(C[C@H](O)[C@H](O)[C@H](O)COP(=O)(O)OP(=O)(O)OC[C@H]1O[C@@H](N3C=NC4=C3N=CN=C4N)[C@H](O)[C@@H]1O)C1=NC(=O)NC(=O)C1=N2
- (2S,6)-dimethylheptanoyl-CoA (MNXM163033; chebi:86983), C30H48N7O17P3S, charge -4, SMILES CC(C)CCC[C@H](C)C(=O)SCCNC(=O)CCNC(=O)[C@H](O)C(C)(C)COP(=O)([O-])OP(=O)([O-])OC[C@H]1O[C@@H](N2C=NC3=C2N=CN=C3N)[C@H](O)[C@@H]1OP(=O)([O-])[O-]

The same reaction in each source database:
- BiGG RE3185M: Flavin adenine dinucleotide reduced + 2,6-Dimethyl-Trans-2-Heptenoyl Coenzyme A = Flavin adenine dinucleotide oxidized + 2(S),6-Dimethyl-Heptanoyl Coenzyme A
- VMH RE3185M: Flavin adenine dinucleotide oxidized + 2(S),6-dimethyl-heptanoyl-CoA => Flavin adenine dinucleotide reduced + 2,6-dimethyl-trans-2-heptenoyl-CoA
